Environment‐induced epigenetic reprogramming in genomic regulatory elements in smoking mothers and their children
Environment‐induced epigenetic reprogramming in genomic regulatory elements in smoking mothers and their children. Tobias Bauer, et al. Mol Syst Biol. 2016 Mar;12(3):861. PMC4812527, EV6

Shown are modified outputs of the KEGG Mapper tool (v2.1, April 2014) of the WNT signaling pathway for DMRs identified in mothers and children during pregnancy and at time of birth, respectively. Each DMR assigned to a gene of this pathway is indicated in blue for children or red for mothers. The lighter hues correspond to hypomethylation, while the darker hues indicate hypermethylation. Green stars denote DMRs classified as ngDMRs.

Possible Homo sapiens genes, matched automatically to the figure's text: WNT2, WNT3, WNT3A, WNT7A, ACOT11, WNT5B, WNT11, WNT7B, APC, WNT10B, WNT1, WNT9B, WNT10A, WNT6, WNT8B, WNT5A, WNT4, WNT8A, WNT9A, WNT16, WNT2B
